# STAT1 (signal transducer and activator of transcription 1) (part 1 of 2)

Organism: Homo sapiens
Source: OmniPath curated transcription factor targets

Targets, with the resources that list them (514):
- A4GALT: DoRothEA, PAZAR; PMID 17558387
- AAK1: DoRothEA, PAZAR, ReMap; PMID 17558387
- ABCA1: CollecTRI, DoRothEA, GEREDB, PAZAR; PMID 12006410, 17558387
- ABCC11: DoRothEA, ENCODE-proximal, HOCOMOCO, JASPAR, PAZAR
- ABL1: CollecTRI, DoRothEA, ENCODE-proximal, ExTRI, PAZAR; PMID 21935931
- ACAT1 (acetyl-CoA acetyltransferase 1): CollecTRI, DoRothEA, ExTRI, TRRUST; PMID 11399774, 18000807
- ACTN4: DoRothEA, PAZAR; PMID 17558387
- ADAR: ARACNe-GTEx, CollecTRI, DoRothEA, DoRothEA-A, ENCODE-proximal, ORegAnno, PAZAR; PMID 10095120
- ADGRE1: ENCODE-distal
- ADRA1A (adrenoceptor alpha 1A): PAZAR; PMID 17558387
- AFG1L: DoRothEA, PAZAR; PMID 17558387
- AGFG1: ARACNe-GTEx, DoRothEA, KEGG, PAZAR; PMID 17558387
- AGRN: DoRothEA, ENCODE-proximal, ReMap
- AIF1L: ENCODE-proximal
- AIM2: CollecTRI, DoRothEA, DoRothEA-A, ENCODE-proximal, HOCOMOCO, JASPAR, ORegAnno, PAZAR; PMID 17558387, 19122651, 22951020
- ALDOC: ENCODE-distal
- ALPK1: ARACNe-GTEx, DoRothEA, ENCODE-proximal, PAZAR
- ANKRD30BL: ENCODE-proximal
- ANKRD45: ENCODE-proximal
- ANKS1A: DoRothEA, PAZAR; PMID 17558387
- ANXA13: DoRothEA, PAZAR; PMID 17558387
- ANXA2R: DoRothEA, ENCODE-proximal, HOCOMOCO, JASPAR, PAZAR
- AP4S1: DoRothEA, PAZAR; PMID 17558387
- APOF: ENCODE-proximal
- APOL4: ARACNe-GTEx, DoRothEA, ENCODE-proximal, ORegAnno, PAZAR; PMID 22951020
- APOL6: ARACNe-GTEx, DoRothEA, ENCODE-proximal, JASPAR, PAZAR
- APP: ARACNe-GTEx, CollecTRI, DoRothEA, GEREDB, PAZAR, TRRUST; PMID 19508864, 9841227
- ARHGAP18: DoRothEA, PAZAR; PMID 17558387
- ARHGAP19: DoRothEA, PAZAR; PMID 17558387
- ARHGEF10L: DoRothEA, ENCODE-distal, HOCOMOCO, PAZAR, ReMap
- ARSL: ENCODE-distal
- ARVCF: ENCODE-proximal
- ASB4: DoRothEA, PAZAR; PMID 17558387
- ATG4C: CollecTRI, DoRothEA, DoRothEA-A, ORegAnno, PAZAR; PMID 22951020
- ATP8B2: DoRothEA, PAZAR; PMID 17558387
- B2M: ARACNe-GTEx, DoRothEA, PAZAR; PMID 17558387
- B3GAT3: DoRothEA, ENCODE-proximal, PAZAR, RegNetwork, TRED
- BAK1: DoRothEA, ENCODE-proximal, PAZAR
- BATF2: ARACNe-GTEx, DoRothEA, ENCODE-proximal, PAZAR
- BAX: CollecTRI, DoRothEA, ExTRI, NTNU.Curated, PAZAR, TRRUST; PMID 17346710, 19801665, 20567883
- BAZ2A: DoRothEA, ENCODE-proximal, PAZAR
- BCL2 (BCL2 apoptosis regulator): DoRothEA, ENCODE-distal, KEGG, PAZAR
- BCL6: CollecTRI, DoRothEA, DoRothEA-A, ENCODE-proximal, PAZAR, ReMap, RegNetwork, TFactS, TRED; PMID 15596057, 19122651
- BCR: CollecTRI, DoRothEA, ENCODE-proximal, ExTRI, PAZAR; PMID 20200400
- BMF: DoRothEA, ENCODE-proximal, PAZAR
- BRCA1: DoRothEA, ENCODE-distal, PAZAR
- BRD8: CollecTRI, DoRothEA, DoRothEA-A, HOCOMOCO, ORegAnno, PAZAR; PMID 22951020
- BRIX1: ENCODE-proximal
- BST1: DoRothEA, PAZAR; PMID 17558387
- BST2: CollecTRI, DoRothEA, DoRothEA-A, ENCODE-proximal, JASPAR, KEGG, PAZAR; PMID 19122651
- C1QTNF6: DoRothEA, ENCODE-proximal, HOCOMOCO, JASPAR, PAZAR
- C1S: DoRothEA, ENCODE-proximal, HOCOMOCO, JASPAR, PAZAR; PMID 17558387
- C20orf141: ENCODE-proximal
- C3: DoRothEA, ENCODE-proximal, PAZAR
- CABLES2: DoRothEA, ENCODE-proximal, HOCOMOCO, PAZAR
- CACNB2: DoRothEA, PAZAR; PMID 17558387
- CAP2 (cyclase associated actin cytoskeleton regulatory protein 2): DoRothEA, PAZAR; PMID 17558387
- CASP7: ARACNe-GTEx, DoRothEA, ENCODE-proximal, JASPAR, PAZAR
- CCDC116: ENCODE-proximal
- CCL2: CollecTRI, CytReg, DoRothEA, DoRothEA-A, ExTRI, HOCOMOCO, ORegAnno, PAZAR, ReMap, RegNetwork, TFactS, TRED, TRRUST; PMID 12388243, 12488502, 17167270, 17255531, 19404962, 19915063, 7561042, 9558097
- CCL3: CollecTRI, CytReg, DoRothEA, HOCOMOCO, JASPAR, TRRUST; PMID 16628196
- CCR1: ARACNe-GTEx, CollecTRI, DoRothEA, HOCOMOCO, TRRUST; PMID 16628196
- CD22 (CD22 molecule): CollecTRI, DoRothEA, GEREDB, TRRUST; PMID 12855573
- CD40: CollecTRI, DoRothEA, DoRothEA-A, ExTRI, ORegAnno, PAZAR, RegNetwork, TFactS, TRED, TRRUST; PMID 10403401, 10823830, 15182726, 16020513, 16571771, 17507688, 17660512, 20006573
- CD40LG: CollecTRI, DoRothEA, TRRUST; PMID 12855573
- CD53: DoRothEA, ENCODE-distal, PAZAR
- CD7: DoRothEA, ENCODE-distal, PAZAR
- CD70: DoRothEA, ENCODE-distal, PAZAR
- CD86: CollecTRI, DoRothEA, DoRothEA-A, ExTRI, HTRI, HTRIdb, ORegAnno, PAZAR, ReMap, TRRUST; PMID 10773351
- CDC14B: DoRothEA, HOCOMOCO, PAZAR; PMID 17558387
- CDC42EP2: DoRothEA, PAZAR; PMID 17558387
- CDC7: DoRothEA, ENCODE-proximal, HOCOMOCO, JASPAR, ORegAnno, PAZAR; PMID 22951020
- CDKAL1: DoRothEA, PAZAR; PMID 17558387
- CDKN1A: CollecTRI, DoRothEA, ExTRI, KEGG, PAZAR, RegNetwork, TFactS, TRED, TRRUST; PMID 10023678, 10866323, 11162600, 12239594, 16449678, 20738848, 21307941, 22591439
- CDKN1B (cyclin dependent kinase inhibitor 1B): CollecTRI, DoRothEA, ExTRI, GEREDB, NTNU.Curated, PAZAR; PMID 18941537, 20407011, 17558387
- CEBPE: CollecTRI, DoRothEA, PAZAR, TRRUST; PMID 16918696
- CES1: ENCODE-distal
- CFTR: CollecTRI, DoRothEA, GEREDB, PAZAR, TRRUST; PMID 19061877
- CHAT: CollecTRI, DoRothEA, GEREDB, TRRUST; PMID 12425940
- CIITA: CollecTRI, DoRothEA, DoRothEA-A, ExTRI, FANTOM4, KEGG, NTNU.Curated, ORegAnno, PAZAR, ReMap, RegNetwork, SIGNOR, TFactS, TRED, TRRUST; PMID 10202014, 10652022, 11397960, 11464288, 11981818, 12052885, 12847226, 15247301 and 9 more
- CIMAP1B: DoRothEA, ENCODE-proximal, PAZAR
- CIRBP-AS1: ENCODE-proximal
- CISH: DoRothEA, ENCODE-proximal, JASPAR, KEGG, PAZAR
- CLEC17A: ENCODE-distal
- CLIC2: CollecTRI, DoRothEA, DoRothEA-A, ENCODE-proximal, HOCOMOCO, JASPAR, ORegAnno, PAZAR; PMID 22951020
- CLSTN2: DoRothEA, PAZAR; PMID 17558387
- CMPK2: ENCODE-proximal
- COQ8B: ENCODE-proximal, PAZAR; PMID 17558387
- COX5B: DoRothEA, ORegAnno; PMID 22951020
- CPEB3: DoRothEA, PAZAR; PMID 17558387
- CREBRF: DoRothEA, ENCODE-proximal, PAZAR
- CREM: CollecTRI, DoRothEA, DoRothEA-A, ORegAnno, PAZAR; PMID 22951020
- CRKL: ENCODE-proximal
- CSF1: CollecTRI, DoRothEA, DoRothEA-A, ENCODE-proximal, ExTRI, HTRI, HTRIdb, NTNU.Curated, ORegAnno, PAZAR, RegNetwork, TRED; PMID 15624698, 22951020
- CSNK1A1: ARACNe-GTEx, DoRothEA, PAZAR; PMID 17558387
- CTSB: ARACNe-GTEx, CollecTRI, DoRothEA, PAZAR, ReMap, TRRUST; PMID 11556541
- CTSL: CollecTRI, DoRothEA, PAZAR, TRRUST; PMID 11556541
- CXCL10: ARACNe-GTEx, CollecTRI, CytReg, DoRothEA, DoRothEA-A, ExTRI, GEREDB, KEGG, NTNU.Curated, ORegAnno, PAZAR, TRRUST; PMID 12754213, 15006601, 17558387, 19136629, 19479051, 20585034, 20833730, 22022583 and 7 more
- CXCR4: DoRothEA, ENCODE-distal, PAZAR
- CYP1B1 (cytochrome P450 family 1 subfamily B member 1): DoRothEA, ENCODE-proximal, JASPAR, ReMap
- DCLRE1C: CollecTRI, DoRothEA, DoRothEA-A, ORegAnno, PAZAR; PMID 22951020
- DCTN5: ENCODE-proximal
- DDX23: DoRothEA, ENCODE-proximal, PAZAR
- DDX50: ARACNe-GTEx, CollecTRI, DoRothEA, DoRothEA-A, ORegAnno, PAZAR; PMID 22951020
- DDX60: ARACNe-GTEx, DoRothEA, ENCODE-proximal, PAZAR
- DDX60L (DExD/H-box 60 like): ARACNe-GTEx, DoRothEA, ENCODE-proximal, PAZAR
- DENND2B: DoRothEA, PAZAR; PMID 17558387
- DENND4A: DoRothEA, ENCODE-proximal, PAZAR
- DGCR8: ENCODE-proximal
- DHX58: ENCODE-proximal
- DIMT1 (DIM1 rRNA methyltransferase and ribosome maturation factor): ARACNe-GTEx, CollecTRI, DoRothEA, DoRothEA-A, ORegAnno, PAZAR; PMID 22951020
- DIPK2A (divergent protein kinase domain 2A): PAZAR; PMID 17558387
- DNMT3B: DoRothEA, PAZAR; PMID 17558387
- DSCR4: DoRothEA, ENCODE-distal, PAZAR
- DSCR8: DoRothEA, ENCODE-distal, PAZAR
- DSG3: DoRothEA, PAZAR; PMID 17558387
- DTX3L (deltex E3 ubiquitin ligase 3L): ARACNe-GTEx, DoRothEA, ENCODE-proximal, PAZAR
- EARS2: ARACNe-GTEx, CollecTRI, DoRothEA, DoRothEA-A, ORegAnno; PMID 22951020
- EBI3: ENCODE-distal
- EDEM2: CollecTRI, DoRothEA, DoRothEA-A, ENCODE-proximal, ORegAnno, PAZAR; PMID 19122651, 22951020
- EDN1: CollecTRI, DoRothEA, ENCODE-distal, ExTRI, PAZAR, TRRUST; PMID 20217138
- EFCAB7: DoRothEA, PAZAR; PMID 17558387
- EGFR: CollecTRI, DoRothEA, PAZAR, RegNetwork, TRED, TRRUST; PMID 10558875, 22693070
- EGLN3: CollecTRI, DoRothEA, DoRothEA-A, ExTRI, IntAct, PAZAR; PMID 17558387, 19574556
- EIF2AK2: ARACNe-GTEx, CollecTRI, DoRothEA, DoRothEA-A, KEGG, ORegAnno, PAZAR; PMID 12396729
- ELF3: DoRothEA, ENCODE-proximal, PAZAR
- ELL: DoRothEA, PAZAR, ReMap; PMID 17558387
- ELP3: CollecTRI, DoRothEA, DoRothEA-A, ORegAnno, PAZAR; PMID 22951020
- ENPP2 (ectonucleotide pyrophosphatase/phosphodiesterase 2): DoRothEA, ENCODE-distal, PAZAR, ReMap
- EPG5: DoRothEA, ENCODE-proximal, PAZAR
- ETFB: DoRothEA, ENCODE-distal, PAZAR
- ETV7: ARACNe-GTEx, CollecTRI, DoRothEA, DoRothEA-A, JASPAR, ORegAnno, PAZAR; PMID 22951020
- EXT1: DoRothEA, PAZAR; PMID 17558387
- FADS3: DoRothEA, ENCODE-distal, PAZAR
- FAM167B: DoRothEA, ENCODE-proximal, PAZAR
- FAM78A: DoRothEA, ENCODE-proximal, PAZAR, ReMap
- FANK1: DoRothEA, ENCODE-proximal, PAZAR
- FAP: DoRothEA, PAZAR; PMID 17558387
- FAS: CollecTRI, DoRothEA, ExTRI, GEREDB, NTNU.Curated, PAZAR, TRRUST; PMID 11309387, 14602726, 16317104, 19262492, 22805310
- FBXL14: DoRothEA, PAZAR; PMID 17558387
- FBXO5: CollecTRI, DoRothEA, DoRothEA-A, ORegAnno, PAZAR; PMID 22951020
- FCGR1A: ARACNe-GTEx, CollecTRI, DoRothEA, DoRothEA-A, ExTRI, JASPAR, PAZAR, RegNetwork, TFactS, TRED, TRRUST; PMID 10820245, 12130529, 14734612, 16516295, 7995951, 8483949, 8647290, 8830676 and 2 more
- FCGRT: CollecTRI, DoRothEA, DoRothEA-A, ExTRI, HTRI, HTRIdb, TRRUST; PMID 18566411
- FGD5 (FYVE, RhoGEF and PH domain containing 5): DoRothEA, PAZAR; PMID 17558387
- FGF2: CollecTRI, DoRothEA, ExTRI, PAZAR, TRRUST; PMID 16494848, 19556344, 23086340
- FGFR3: CollecTRI, DoRothEA, PAZAR, TRRUST; PMID 16410555
- FGGY (FGGY carbohydrate kinase domain containing): DoRothEA, JASPAR, PAZAR, ReMap; PMID 17558387
- FIBCD1: DoRothEA, ENCODE-proximal, PAZAR
- FMO5: DoRothEA, ENCODE-distal, PAZAR
- FOS: CollecTRI, DoRothEA, DoRothEA-A, ExTRI, FANTOM4, HTRI, HTRIdb, KEGG, ORegAnno, PAZAR, RegNetwork, TFactS, TRED; PMID 12600988, 17558387, 7507205, 7510676, 8770944, 8830676, 8874187
- FOXP1: DoRothEA, JASPAR, PAZAR, ReMap; PMID 17558387
- FOXP3: CollecTRI, DoRothEA, ExTRI, GEREDB, IntAct, NTNU.Curated, TRRUST; PMID 19124747
- FST: DoRothEA, PAZAR; PMID 17558387
- FTO: ARACNe-GTEx, DoRothEA, PAZAR; PMID 17558387
- FUT6: ENCODE-distal
- GAB1: DoRothEA, PAZAR; PMID 17558387
- GALNTL6: DoRothEA, PAZAR; PMID 17558387
- GARIN4: DoRothEA, PAZAR; PMID 17558387
- GAST: CollecTRI, DoRothEA, ExTRI, TRRUST; PMID 12482935, 15055356, 17427945, 19917672, 20568281, 20949125, 9491997
- GBP1: ARACNe-GTEx, CollecTRI, DoRothEA, DoRothEA-A, ExTRI, NTNU.Curated, PAZAR, RegNetwork, TRED; PMID 1281555, 17558387, 7823961
- GFM1: ARACNe-GTEx, DoRothEA, ENCODE-proximal, PAZAR
- GGTLC2: ENCODE-distal
- GLS: CollecTRI, DoRothEA, ExTRI, NTNU.Curated, PAZAR, TRRUST; PMID 22479354, 24086752
- GNB1L (G protein subunit beta 1 like): DoRothEA, ENCODE-proximal, PAZAR
- GNG11: DoRothEA, ENCODE-distal, PAZAR
- GON4L: DoRothEA, PAZAR; PMID 17558387
- GP1BB: ENCODE-proximal
- GPR107: ARACNe-GTEx, DoRothEA, JASPAR, PAZAR; PMID 17558387
- GPR132: DoRothEA, ENCODE-distal, PAZAR, ReMap
- GPSM3: KEGG
- GSDMD: DoRothEA, ENCODE-proximal, PAZAR
- GSTK1: CollecTRI, DoRothEA, DoRothEA-A, ENCODE-proximal, JASPAR, ORegAnno, PAZAR; PMID 22951020
- GTPBP2: ENCODE-proximal
- HAAO: DoRothEA, PAZAR; PMID 17558387
- HAS2: DoRothEA, PAZAR; PMID 17558387
- HDAC7: CollecTRI, DoRothEA, DoRothEA-A, ENCODE-proximal, ORegAnno, PAZAR; PMID 22951020
- HDAC8 (histone deacetylase 8): DoRothEA, PAZAR; PMID 17558387
- HECW2: DoRothEA, ENCODE-distal, PAZAR
- HEG1: DoRothEA, PAZAR; PMID 17558387
- HELB: DoRothEA, ENCODE-proximal, PAZAR
- HERC6: ENCODE-proximal
- HHAT: DoRothEA, PAZAR; PMID 17558387
- HIGD2A: DoRothEA, PAZAR; PMID 17558387
- HIRA: ENCODE-proximal
- HLA-E: ARACNe-GTEx, CollecTRI, DoRothEA, DoRothEA-A, ENCODE-proximal, ExTRI, HTRI, HTRIdb, PAZAR, TRRUST; PMID 11137213, 17579067, 19122651, 8702722, 9858567
- HLX (H2.0 like homeobox): DoRothEA, PAZAR, ReMap; PMID 17558387
- HM13: DoRothEA, ENCODE-proximal, PAZAR, ReMap
- HMOX1: CollecTRI, DoRothEA, PAZAR, TRRUST; PMID 19129475
- HNMT: DoRothEA, ENCODE-distal, PAZAR; PMID 17558387
- HNRNPR: ARACNe-GTEx, DoRothEA, ENCODE-proximal, HOCOMOCO, JASPAR, PAZAR
- HPD: DoRothEA, ENCODE-distal, PAZAR
- HS3ST1: DoRothEA, PAZAR; PMID 17558387
- HSP90AA1: CollecTRI, DoRothEA, ExTRI, PAZAR, TRRUST; PMID 10440232, 12940076, 21430289, 9880553
- HSPA1B: DoRothEA, ENCODE-proximal, PAZAR
- ICAM1: CollecTRI, DoRothEA, DoRothEA-A, ENCODE-proximal, ExTRI, HOCOMOCO, HTRI, HTRIdb, JASPAR, ORegAnno, PAZAR, RegNetwork, TRED, TRRUST; PMID 10830295, 11278281, 11641425, 12651068, 19122651, 22951020, 23347335, 7957928 and 3 more
- ICE1 (interactor of little elongation complex ELL subunit 1): DoRothEA, ENCODE-proximal, PAZAR
- ID1: DoRothEA, ENCODE-proximal, PAZAR
- IDO1: ARACNe-GTEx, CollecTRI, DoRothEA, DoRothEA-A, ExTRI, NTNU.Curated, ORegAnno, PAZAR; PMID 7553221, 8663541, 9731757
- IFI16: ARACNe-GTEx, DoRothEA, ENCODE-proximal, PAZAR
- IFI27: ARACNe-GTEx, CollecTRI, DoRothEA, ENCODE-proximal, ExTRI, JASPAR, NTNU.Curated, PAZAR; PMID 12356687
- IFI35: ARACNe-GTEx, CollecTRI, DoRothEA, DoRothEA-A, ORegAnno, PAZAR; PMID 22951020
- IFI6: ARACNe-GTEx, CollecTRI, DoRothEA, DoRothEA-A, ENCODE-proximal, ORegAnno, PAZAR; PMID 3359997
- IFIT1 (interferon induced protein with tetratricopeptide repeats 1): ARACNe-GTEx, CollecTRI, DoRothEA, DoRothEA-A, ENCODE-proximal, ORegAnno, PAZAR; PMID 11991981
- IFIT3: ARACNe-GTEx, CollecTRI, DoRothEA, ENCODE-proximal, ExTRI, GEREDB, PAZAR, TRRUST; PMID 17050680, 17933493, 21056555
- IFIT5: ENCODE-proximal
- IFITM1 (interferon induced transmembrane protein 1): ARACNe-GTEx, CollecTRI, DoRothEA, DoRothEA-A, ENCODE-proximal, ORegAnno, PAZAR; PMID 2492664
- IFITM2: DoRothEA, ENCODE-proximal, PAZAR
- IFITM3: DoRothEA, ENCODE-proximal, ORegAnno, PAZAR
- IFNA13: CollecTRI, CytReg, DoRothEA, ExTRI, RegNetwork, TRED, TRRUST; PMID 10406469, 10586107, 11244574, 11566724, 11591697, 11909852, 11972347, 12356687 and 33 more
- IFNB1: CollecTRI, CytReg, DoRothEA, ExTRI, PAZAR, TRRUST; PMID 10321980, 15194680, 16020513, 17374731, 18035482, 19096445, 22479354, 24478085 and 1 more
- IFNG: CollecTRI, CytReg, DoRothEA, ExTRI, KEGG, RegNetwork, TRED, TRRUST; PMID 10201928, 10373559, 10440232, 10585866, 10707961, 10713330, 10830295, 10881178 and 62 more
- IFNGR1: CollecTRI, DoRothEA, ExTRI, JASPAR, PAZAR, ReMap; PMID 9024990, 17558387
- IFNLR1: CollecTRI, DoRothEA, ExTRI, NTNU.Curated, PAZAR, TRRUST; PMID 20372826
- IGFLR1: CollecTRI, DoRothEA, DoRothEA-A, ORegAnno, PAZAR; PMID 19122651, 22951020
- IL10: CollecTRI, CytReg, DoRothEA, DoRothEA-A, ExTRI, ORegAnno, PAZAR, TRRUST; PMID 12817009, 18292493, 19124156, 19703987, 20709027, 21041726, 21398617
- IL1B: CollecTRI, CytReg, DoRothEA, ExTRI, PAZAR, TRRUST; PMID 17386941, 23922745
- IL1R1: CollecTRI, DoRothEA, DoRothEA-A, GEREDB, PAZAR, ReMap, TRRUST; PMID 15972639, 19122651
- IL27: CollecTRI, DoRothEA, ExTRI, TRRUST; PMID 19124747, 22761702
- IL2RA: CollecTRI, DoRothEA, PAZAR, RegNetwork, TFactS, TRED, TRRUST; PMID 10068671, 12244150
- IL6: CollecTRI, CytReg, DoRothEA, ExTRI, GEREDB, PAZAR, TRRUST; PMID 18616672, 19703987, 20693420, 23675777, 24012417, 24242046, 7619083, 8683127
- IL6ST: ARACNe-GTEx, CollecTRI, DoRothEA, DoRothEA-A, ORegAnno, PAZAR, RegNetwork, TFactS, TRED; PMID 9169475
- INHBA: DoRothEA, PAZAR; PMID 17558387
- INO80: CollecTRI, DoRothEA, DoRothEA-A, JASPAR, ORegAnno, PAZAR; PMID 22951020
- IPO8: DoRothEA, ENCODE-proximal, JASPAR, PAZAR
- IRF1: ARACNe-GTEx, CollecTRI, DoRothEA, DoRothEA-A, ENCODE-proximal, ExTRI, FANTOM4, HOCOMOCO, HTRI, HTRIdb, IntAct, KEGG, NTNU.Curated, ORegAnno, PAZAR, ReMap, RegNetwork, TFactS, TRED, TRRUST; PMID 10068671, 10528163, 10666420, 10764778, 11694349, 11752148, 12077266, 16140971 and 18 more
- IRF2 (interferon regulatory factor 2): CollecTRI, DoRothEA, DoRothEA-A, ORegAnno, PAZAR; PMID 17558387, 22951020
- IRF4: ENCODE-distal
- IRF7: CollecTRI, DoRothEA, DoRothEA-A, ExTRI, FANTOM4, GEREDB, HOCOMOCO, JASPAR, KEGG, NTNU.Curated, ORegAnno, PAZAR, RegNetwork, SIGNOR, TFactS, TRED, TRRUST; PMID 11877397, 12768031, 15664995, 15767254, 16628196, 22252317, 22951020
- IRF8: CollecTRI, DoRothEA, ENCODE-distal, ExTRI, HOCOMOCO, NTNU.Curated, PAZAR, TRRUST; PMID 10092656, 16918696, 19074829
- IRF9: ARACNe-GTEx, CollecTRI, DoRothEA, DoRothEA-A, ENCODE-proximal, ORegAnno, PAZAR; PMID 22951020
- ISG15: ARACNe-GTEx, CollecTRI, DoRothEA, DoRothEA-A, ENCODE-proximal, KEGG, ORegAnno, PAZAR; PMID 347694
